PLXNA1+TREM2+TYROBP
Organism: Homo sapiens

Ligands in cell-cell communication lists:
- SEMA6D (Semaphorin-6D): listed by CellChatDB (via LIANA), CellChatDB v2, CellPhoneDB (via LIANA), CellPhoneDB v5, LIANA consensus, OmniPath ligrecextra; SEMA6 signalling; cell-cell contact; Signaling by Semaphorin; ligand-receptor; PMID 22325954